Deposition of new CENPA-containing nucleosomes at the centromere

Organism: Homo sapiens
Source: Reactome R-HSA-606279; GO: CENP-A containing chromatin assembly (GO:0034080)

Part of: Nucleosome assembly

Eukaryotic centromeres are marked by a unique form of histone H3, designated CENPA in humans. In human cells newly synthesized CENPA is deposited in nucleosomes at the centromere during late telophase/early G1 phase of the cell cycle. Once deposited, nucleosomes containing CENPA remain stably associated with the centromere and are partitioned equally to daughter centromeres during S phase. A current model proposes that pre-existing CENPA at the centromere drives recruitment of new CENPA, however this has not been proved.
The deposition process requires at least 3 complexes: the Mis18 complex, HJURP complex, and the RSF complex. HJURP binds newly synthesized CENPA-H4 tetramers before deposition and brings them to the centromere for deposition in new CENPA-containing nucleosomes. The exact mechanism of deposition remains unknown.
Evidence (PubMed): 19410545, 19590885, 19410539, 19410544, 20080577, 17339380, 19660450, 19629040

Steps in order:

Reaction 1: Mis18 complex binds the centromere
The Mis18 complex (containing Mis18-alpha, Mis18-beta, Mis18BP1, RBap46, and RbAp48) transiently binds the centromere in late anaphase-telophase to early G1. The mechanism by which the Mis18 complex binds the centromere is unknown. The Mis18 complex is required for deposition of new CENPA-containing nucleosomes at the centromere. The CENPH-I complex is constitutively associated with centromeres and is required for deposition of new CENPA-containing nucleosomes.
Equation: Mis18 Complex + CCAN:DNA:CASC5 => CCAN:DNA:CASC5:Mis18 complex
Compartment: nucleoplasm
Where:
  Mis18 Complex = complex of MIS18A, OIP5, MIS18BP1
  CCAN:DNA:CASC5 = complex of KNL1, DNA, CCAN
  CCAN = complex of CENPN, CENPL, CENPI, MHF2 (CENPX), CENPW, MHF1 (CENPS), CENPC, CENPM, CENPQ, CENPT, MLF1IP (CENPU), CENPO, CENPP, ITGB3BP, CENPH, CENPK
  CCAN:DNA:CASC5:Mis18 complex = complex of Mis18 Complex, CCAN:DNA:CASC5
Evidence (PubMed): 17199038, 16622420, 15369671, 17339379
Leads to: step 2

Reaction 2: HJURP:CENPA complex localizes to the centromere
The HJURP complex binds free, newly synthesized CENPA-H4 tetramers. A direct interaction occurs between HJURP and CENPA. The CATD domain of CENPA is sufficient for the interaction. The complex then localizes to the centromere in early G1 phase. HJURP is required for deposition of new CENPA-containing nucleosomes.
Equation: HJURP:CENPA Complex + CCAN:DNA:CASC5:Mis18 complex => Centromeric Chromatin:Mis18:HJURP:CENPA Complex
Compartment: nucleoplasm
Where:
  HJURP:CENPA Complex = complex of HJURP, NPM1, RBBP4, RBBP7, RUVBL1, CENPA:H4 Tetramer
  CENPA:H4 Tetramer = complex of 2 HIST1H4 (H4C1), 2 CENPA
  Centromeric Chromatin:Mis18:HJURP:CENPA Complex = complex of HJURP:CENPA Complex, CCAN:DNA:CASC5:Mis18 complex
Evidence (PubMed): 19410545, 21768289, 17199038, 19410544, 20080577
Leads to: step 3

Reaction 3: New CENPA-containing nucleosomes are deposited at the centromere
A new centromeric nucleosome containing histone H2A, histone H2B, histone H4, and CENPA is deposited at the centromere in late telophase/early G1 phase. The exact mechanism by which the new CENPA-containing nucleosome is transferred to DNA is unknown. HJURP directly binds newly synthesized CENPA before deposition. The Mis18 and HJURP complexes are required for deposition of newly synthesized CENPA-containing nucleosomes. The exact stoichiometries and interactions of the complexes are unknown.
Equation: Centromeric Chromatin:Mis18:HJURP:CENPA Complex + 2 Histone H2B + 2 Histone H2A => Centromeric Chromatin:CENPA Nucleosome:Mis18:HJURP Complex
Compartment: nucleoplasm
Where:
  Histone H2B = any of HIST1H2BK, HIST3H2BB, HIST1H2BA (H2BC1), HIST1H2BC (H2BC4), HIST1H2BD (H2BC5), HIST1H2BL, HIST1H2BN, HIST1H2BM, HIST1H2BB (H2BC3), HIST1H2BH (H2BC9), HIST1H2BO, HIST2H2BE, HIST1H2BJ, H2BFS (H2BC12L)
  Histone H2A = any of Histone H2A-Bbd (H2AB1), HIST1H2AB (H2AC4), HIST1H2AJ, HIST1H2AD (H2AC7), HIST1H2AC (H2AC6), HIST2H2AA3, HIST2H2AC, H2AFJ (H2AJ), H2AFV (H2AZ2), H2AFX (H2AX)
  Centromeric Chromatin:CENPA Nucleosome:Mis18:HJURP Complex = complex of HJURP:NPM1:RBBP4:RBBP7:RUVBL1, Mis18 Complex, CCAN:DNA:CASC5, Centromeric Nucleosome
  HJURP:NPM1:RBBP4:RBBP7:RUVBL1 = complex of HJURP, NPM1, RBBP4, RBBP7, RUVBL1
  Centromeric Nucleosome = complex of 2 HIST1H4 (H4C1), 2 Histone H2B, 2 Histone H2A, 2 CENPA
Evidence (PubMed): 19410545, 21768289, 17199038, 19410544, 20080577, 16622420, 20566683, 19398759
Leads to: step 4

Reaction 4: RSF complex binds the centromere
The RSF complex binds the centromere in mid-G1 phase after deposition of new CENPA-containing nucleosomes has occurred. The RSF complex is required for stable incorporation of the previously deposited CENPA-containing nucleosomes.
Equation: RSF Complex + Centromeric Chromatin:CENPA Nucleosome:Mis18:HJURP Complex => HJURP:NPM1:RBBP4:RBBP7:RUVBL1 + CCAN:DNA:CASC5:Centromeric nucleosome:RSF complex + Mis18 Complex
Compartment: nucleoplasm
Where:
  RSF Complex = complex of RSF1, SMARCA5
  CCAN:DNA:CASC5:Centromeric nucleosome:RSF complex = complex of RSF Complex, CCAN:DNA:CASC5, Centromeric Nucleosome
Evidence (PubMed): 19398759

Genes (53): CENPA, CENPC, CENPH, CENPI, CENPK, CENPL, CENPM, CENPN, CENPO, CENPP, CENPQ, CENPS, CENPT, CENPU, CENPW, CENPX, H2AB1, H2AC14, H2AC18, H2AC20, H2AC4, H2AC6, H2AC7, H2AJ, H2AX, H2AZ2, H2BC1, H2BC11, H2BC12, H2BC12L, H2BC13, H2BC14, H2BC15, H2BC17, H2BC21, H2BC26, H2BC3, H2BC4, H2BC5, H2BC9, H4C1, HJURP, ITGB3BP, KNL1, MIS18A, MIS18BP1, NPM1, OIP5, RBBP4, RBBP7, RSF1, RUVBL1, SMARCA5